Pathway figure: Schematic diagram showing the EBV-related pathogenic factors that contributes to cancer pathogenesis via exosomal pathway
Paper: Pathogenic Role of Exosomes in Epstein-Barr Virus (EBV)-Associated Cancers. Sin-Yeang Teow, et al. Int J Biol Sci. 2017;13(10):1276-1286. PMC5666526, F1
Text mining of the figure suggests these Homo sapiens genes: EGFR, MAPK1, MAPK3, PIK3R3, PIK3R4, PIK3CA, PIK3CD, PIK3R5, EMP1, ICAM1, FGF2, PIK3CG, PIK3CB, PIK3R6

Caption: Schematic diagram showing the EBV-related pathogenic factors that contributes to cancer pathogenesis via exosomal pathway. Internal vesicles or multivesicular bodies (MVBs) are formed by the inward budding of cellular compartments. The cargo is packaged into intraluminal vesicle (ILVs) within MVBs. The MVBs contain a wide range of pathogenic factors depending on the producer cell. The MVBs either fuse with lysosomes to degrade MVB contents or fuse with cell membrane to release exosomes. The exosomes enter the recipient cell via caveolae-mediated endocytosis and the pathogenic contents are implicated in the EBV-associated cancer pathogenesis.
